MetaCyc pathway: heterolactic fermentation

25 reactions in ModelSEED biochemistry, ordered through shared intermediates.

1. rxn00216 | ATP:D-glucose 6-phosphotransferase | ATP + D-Glucose <=> ADP + H+ + D-glucose-6-phosphate | EC 2.7.1.1, 2.7.1.2; dG'0 -3.3 +/- 0.3 kcal/mol (openTECR)
2. rxn00604 | D-glucose-6-phosphate:NADP+ 1-oxidoreductase | NADP + D-glucose-6-phosphate <=> NADPH + H+ + 6-phospho-D-glucono-1-5-lactone | EC 1.1.1.363, 1.1.1.49; dG'0 -1.0 +/- 1.1 kcal/mol (openTECR)
3. rxn01476 | 6-Phospho-D-glucono-1,5-lactone lactonohydrolase | H2O + 6-phospho-D-glucono-1-5-lactone => H+ + 6-Phospho-D-gluconate | EC 3.1.1.31; dG'0 -5.3 +/- 0.4 kcal/mol (eQuilibrator)
4. rxn01115 | 6-phospho-D-gluconate:NADP+ 2-oxidoreductase (decarboxylating) | NADP + 6-Phospho-D-gluconate <=> NADPH + CO2 + D-Ribulose5-phosphate | EC 1.1.1.351, 1.1.1.44
5. rxn01116 | D-Ribulose-5-phosphate 3-epimerase | D-Ribulose5-phosphate <=> D-Xylulose5-phosphate | EC 5.1.3.1; dG'0 -0.2 +/- 0.3 kcal/mol (openTECR)
6. rxn01187 | D-Xylulose 5-phosphate D-glyceraldehyde-3-phosphate-lyase (adding phosphate; acetyl-phosphate-forming) | Phosphate + D-Xylulose5-phosphate => H2O + Glyceraldehyde3-phosphate + Acetylphosphate | EC 4.1.2.22, 4.1.2.9; dG'0 -12.5 +/- 0.4 kcal/mol (eQuilibrator)
7. rxn00781 | D-glyceraldehyde-3-phosphate:NAD+ oxidoreductase (phosphorylating) | NAD + Phosphate + Glyceraldehyde3-phosphate <=> NADH + H+ + 1,3-Bisphospho-D-glycerate | EC 1.2.1.12, 1.2.1.59; dG'0 0.5 +/- 0.6 kcal/mol (openTECR)
8. rxn01100 | ATP:3-phospho-D-glycerate 1-phosphotransferase | ATP + 3-Phosphoglycerate <=> ADP + 1,3-Bisphospho-D-glycerate | EC 2.7.2.3; dG'0 4.9 +/- 0.3 kcal/mol (openTECR)
9. rxn00459 | 2-phospho-D-glycerate hydro-lyase (phosphoenolpyruvate-forming) | 2-Phospho-D-glycerate <=> H2O + Phosphoenolpyruvate | EC 4.2.1.11; dG'0 -0.8 +/- 0.3 kcal/mol (openTECR)
10. rxn00148 | ATP:pyruvate 2-O-phosphotransferase | ATP + Pyruvate <=> ADP + Phosphoenolpyruvate + H+ | EC 2.7.1.40; dG'0 4.7 +/- 1.1 kcal/mol (openTECR)
11. rxn00499 | (S)-Lactate:NAD+ oxidoreductase | NAD + L-Lactate <=> NADH + Pyruvate + H+ | EC 1.1.1.27; dG'0 4.8 +/- 1.3 kcal/mol (openTECR)
12. rxn00500 | (R)-Lactate:NAD+ oxidoreductase | NAD + D-Lactate <=> NADH + Pyruvate + H+ | EC 1.1.1.28; dG'0 5.0 +/- 2.3 kcal/mol (openTECR)
13. rxn00543 | ethanol:NAD+ oxidoreductase | NAD + Ethanol <=> NADH + H+ + Acetaldehyde | EC 1.1.1.1, 1.1.1.71; dG'0 4.6 +/- 2.1 kcal/mol (openTECR)
14. rxn00171 | acetaldehyde:NAD+ oxidoreductase (CoA-acetylating) | NAD + CoA + Acetaldehyde <=> NADH + Acetyl-CoA + H+ | EC 1.2.1.10; dG'0 -4.9 +/- 0.6 kcal/mol (openTECR)
15. rxn00173 | acetyl-CoA:phosphate acetyltransferase | Phosphate + Acetyl-CoA <=> CoA + Acetylphosphate | EC 2.3.1.8; dG'0 2.9 +/- 0.2 kcal/mol (openTECR)
16. rxn01106 | 2-Phospho-D-glycerate 2,3-phosphomutase | 2-Phospho-D-glycerate <=> 3-Phosphoglycerate | EC 5.4.2.1, 5.4.2.11, 5.4.2.12; dG'0 -1.4 +/- 0.2 kcal/mol (openTECR)
17. rxn01169 | ATP:beta-D-glucose 6-phosphotransferase | ATP + beta-D-Glucose <=> ADP + H+ + beta-D-Glucose 6-phosphate | EC 2.7.1.1, 2.7.1.2; dG'0 -3.3 +/- 0.3 kcal/mol (openTECR)
18. rxn01975 | beta-D-Glucose-6-phosphate:NADP+ 1-oxoreductase | NADP + beta-D-Glucose 6-phosphate <=> NADPH + H+ + 6-phospho-D-glucono-1-5-lactone | EC 1.1.1.49; dG'0 -1.0 +/- 1.1 kcal/mol (openTECR)
19. rxn15435 | ATP:D-fructose 6-phosphotransferase | ATP + beta-D-Fructose <=> ADP + H+ + beta-D-Fructose 6-phosphate | EC 2.7.1.1, 2.7.1.4; dG'0 -3.8 +/- 1.5 kcal/mol (dGPredictor)
20. rxn20522 | glucose-6-phosphate isomerase | beta-D-Glucose 6-phosphate <=> beta-D-Fructose 6-phosphate | EC 5.3.1.9; dG'0 0.7 +/- 0.3 kcal/mol (openTECR)
21. rxn33838 | Glucose 6 Phosphate Isomerase | D-glucose-6-phosphate <=> beta-D-Fructose 6-phosphate | EC 5.3.1.9; dG'0 0.7 +/- 0.3 kcal/mol (openTECR)
22. rxn47178 | unnamed reaction | ADP + H+ => ATP + Pyruvate | dG'0 -293.0 +/- 1.5 kcal/mol (dGPredictor)
23. rxn02380 | beta-D-Glucose 6-phosphate ketol-isomerase | beta-D-Glucose 6-phosphate <=> D-fructose-6-phosphate | EC 5.3.1.9; dG'0 0.7 +/- 0.3 kcal/mol (openTECR)
24. rxn11040 | RXN-3341.c | NAD + 6-Phospho-D-gluconate <=> NADH + CO2 + D-Ribulose5-phosphate | EC 1.1.1.343, 1.1.1.44
25. rxn19016 | Phosphogluconate dehydrogenase (decarboxylating) | 6-Phospho-D-gluconate + NAD-P-OR-NOP <=> CO2 + D-Ribulose5-phosphate + NADH-P-OR-NOP | EC 1.1.1.351, 1.1.1.44

Classes: Fermentation to Lactate; Pyruvate Fermentation to Ehanol; Fermentation of Pyruvate; Fermentation to Short-Chain Fatty Acids; Fermentation to Alcohols; ; Generation of Precursor Metabolite and Energy

Contains: acetaldehyde biosynthesis I; D-sorbitol biosynthesis I; ethanol degradation I; pentose phosphate pathway (oxidative branch) I; pyruvate fermentation to lactate